Ubr2 (MGI:MGI:1861099)
Organism: Mus musculus
Type: Gene Ontology causal activity model

Annotated activities:
- Ubr2 acts causally upstream of or within ubiquitin-dependent protein catabolic process [direct assay: PMID 14585983]
- Ubr2 acts causally upstream of or within spermatogenesis [mutant phenotype: PMID 14585983]
- Ubr2 acts causally upstream of or within male meiosis I [mutant phenotype: PMID 14585983]
- Ubr2 has protein binding; input Tex19.1 [physical interaction: PMID 21103378]
- Ubr2 has protein binding; input Ubr1 [physical interaction: PMID 11689692]
- Ubr2 has protein binding; input Tex19.2 [physical interaction: PMID 21103378]
- Ubr2 has protein binding; input Ube2b [physical interaction: PMID 14585983]
- Ubr2 has ubiquitin protein ligase activity [genetic interaction: PMID 11689692]
Other statements:
- Ubr2 (part of ubiquitin ligase complex) [genetic interaction: PMID 11689692]